Pathway figure: Hippo pathway consists of distinct oncogenic and tumour suppressive modules
Paper: The Hippo pathway in cancer: YAP/TAZ and TEAD as therapeutic targets in cancer. Richard Cunningham, et al. Clin Sci (Lond). 2022 Feb;136(3):197-222. PMC8819670, F1
Possible Homo sapiens genes, matched automatically to the figure's text: SAV1, MOB1A, LATS1, LATS2, TEAD1, TEAD2, TEAD4, TEAD3, MST1, NF2, LPA, STRN4, STK25, RHOA, AGT

Caption: Schematic of the core Hippo pathway, including the generally tumour suppressive core kinase module (highlighted in blue) and tumorigenic transcriptional module (highlighted in red). A selection of upstream, regulatory components are additionally included. Protein products of genes frequently mutated in various specific tumour types are shown in darker colours. Note that MST1/2 are encoded by STK4/3 respectively and TAZ by WWTR1.
